HMMR: pathway-derived functional interactions
Reactome functional interaction network. Organism: Homo sapiens.

HMMR is functionally linked, without direction, to [same complex, shared input] ACTR1A, AKAP9, ALMS1, AURKA, CCP110, CDK1, CDK5RAP2, CEP131, CEP135, CEP152, CEP164, CEP192, CEP250, CEP290, CEP41, CEP43, CEP57, CEP63, CEP70, CEP72, CEP76, CEP78, CETN2, CHP1, CKAP5, CLASP1, CNTRL, CPAP, CSNK1D, CSNK1E, DCTN1, DCTN2, DCTN3, DYNC1H1, DYNC1I2, DYNLL1, HAUS1, HAUS2, HAUS3, HAUS4, HAUS5, HAUS6, HAUS7, HAUS8, HSP90AA1, HYAL2, MAPRE1, NDE1, NEDD1, NEK2, NINL, ODF2, OFD1, PAFAH1B1, PCM1, PCNT, PLK1, PLK4, PPP2R1A, PRKACA, PRKAR2B, SDCCAG8, SFI1, SLC9A1, SSNA1, TPX2, TUBA1A, TUBA4A, TUBB, TUBB4A, TUBB4B, TUBG1, YWHAE, YWHAG.